RANBMP-CD39 complex
Homo sapiens, CORUM

NTPDase activity of recombinant CD39, but not of N-terminus-deleted-CD39 mutant, is substantially diminished by RanBPM co-expression in COS-7 cells.CD39 associations with RanBPM have the potential to regulate NTPDase catalytic activity.

Functions: plasma membrane; enzyme regulator activity; regulation of catalytic activity
Cell line: lymphocyte
Purification: coimmunoprecipitation
Reference: PMID 16478441

Subunits (2):
- RANBP1 (RAN binding protein 1): Ran-specific GTPase-activating protein
- ENTPD1 (ectonucleoside triphosphate diphosphohydrolase 1): Ectonucleoside triphosphate diphosphohydrolase 1
